N-acetylglucosaminono-1,5-lactone O-(phenylcarbamoyl)oxime
Rattus norvegicus, Comparative Toxicogenomics Database, MeSH C068836

N-acetylglucosaminono-1,5-lactone O-(phenylcarbamoyl)oxime results in increased secretion of protein:
- Il1b, Il6 (PMID 31332466)

Interactions in context:
- [N-acetylglucosaminono-1,5-lactone O-(phenylcarbamoyl)oxime co-treated with N-acetylglucosaminono-1,5-lactone O-(phenylcarbamoyl)oxime] results in increased secretion of IL1B protein (PMID 31332466)
- [N-acetylglucosaminono-1,5-lactone O-(phenylcarbamoyl)oxime co-treated with tetrabromobisphenol A] results in increased secretion of IL6 protein (PMID 31332466)
- [N-acetylglucosaminono-1,5-lactone O-(phenylcarbamoyl)oxime co-treated with tetrabromobisphenol A] results in increased secretion of TNF protein (PMID 31332466)

Effects on cell and tissue processes:
- N-acetylglucosaminono-1,5-lactone O-(phenylcarbamoyl)oxime results in increased apoptotic process, in PC12 Cells (PMID 31332466)
- [tetrabromobisphenol A co-treated with N-acetylglucosaminono-1,5-lactone O-(phenylcarbamoyl)oxime] results in increased apoptotic process, in PC12 Cells (PMID 31332466)
- N-acetylglucosaminono-1,5-lactone O-(phenylcarbamoyl)oxime affects cellular calcium ion homeostasis, in PC12 Cells (PMID 31332466)
- [N-acetylglucosaminono-1,5-lactone O-(phenylcarbamoyl)oxime co-treated with tetrabromobisphenol A] affects cellular calcium ion homeostasis, in PC12 Cells (PMID 31332466)
- [[N-acetylglucosaminono-1,5-lactone O-(phenylcarbamoyl)oxime co-treated with tetrabromobisphenol A] results in increased negative regulation of mitotic cell cycle] which results in increased mitotic G1 phase, in PC12 Cells (PMID 31332466)
- [[N-acetylglucosaminono-1,5-lactone O-(phenylcarbamoyl)oxime co-treated with tetrabromobisphenol A] results in increased negative regulation of mitotic cell cycle] which results in decreased mitotic S phase, in PC12 Cells (PMID 31332466)
- [N-acetylglucosaminono-1,5-lactone O-(phenylcarbamoyl)oxime co-treated with tetrabromobisphenol A] results in increased negative regulation of mitotic cell cycle, in PC12 Cells (PMID 31332466)
- N-acetylglucosaminono-1,5-lactone O-(phenylcarbamoyl)oxime results in increased reactive oxygen species biosynthetic process, in PC12 Cells (PMID 31332466)
- [tetrabromobisphenol A co-treated with N-acetylglucosaminono-1,5-lactone O-(phenylcarbamoyl)oxime] results in increased reactive oxygen species biosynthetic process, in PC12 Cells (PMID 31332466)
